EC 2.7.10.2: non-specific protein-tyrosine kinase (BRENDA) (part 27 of 31)

Names used (continued):
- JAK2; Homo sapiens, Drosophila melanogaster, Mus musculus [Lucet 2006, Wallace 2006, Frenzel 2006, Rider 2007, Furuhata 2009, Coaxum 2009, Jedidi 2009, Wang 2009, Yoo 2009, Apostolidou 2009, Pesu 2008, Ghoreschi 2009, Lee 2009b, Walz 2008, Lipka 2008, Burger 2009, Li 2010a, Monroe 2009, Yamaoka 2009, Barua 2009, Wilks 2008, Vainchenker 2008, Constantinescu 2008, Marit 2012, Montresor 2013]
- JAK2; further papers [Li 2020, Yogo 2016]
- Jak2 protein; Homo sapiens [Dalal 1998]
- JAK2 protein tyrosine kinase; Rattus norvegicus [Duhe 1995]
- JAK2 tyrosine kinase; Homo sapiens [Anastasiadou 2003, Rider 2007]
- Jak3; Homo sapiens, Mus musculus [Busque 2009, Pesu 2008, Ghoreschi 2009, Burger 2009, Li 2010a, Yamaoka 2009, Wilks 2008, Vainchenker 2008, Constantinescu 2008, Montresor 2013, Yogo 2016]
- Janus family kinase JAK3; Homo sapiens [Candotti 1997]
- Janus kinase; Homo sapiens, Mus musculus, Rattus norvegicus, Drosophila melanogaster [Kim 2003b, Busque 2009, Pesu 2008, Ghoreschi 2009, Lee 2009b, Burger 2009, Li 2010a, Yamaoka 2009, Liang 2009, Barua 2009, Issigonis 2009, Wilks 2008, Vainchenker 2008, Constantinescu 2008]
- Janus kinase 1; Mus musculus, Homo sapiens [Walz 2008]
- Janus kinase 2; Homo sapiens, Mus musculus [Saltzman 1998, Lucet 2006, Frenzel 2006, Furuhata 2009, Coaxum 2009, Jedidi 2009, Wang 2009, Yoo 2009, Apostolidou 2009, Walz 2008, Lipka 2008, Li 2020]
- just another kinase; Homo sapiens [Wilks 2008]
- just another kinase 2; Mus musculus [Walz 2008]
- Lck; Homo sapiens, Mus musculus, Rattus norvegicus [Roskoski 2004, Bain 2003, Nam 2004, Hollosy 2004, Mahabeleshwar 2003a, Brdicka 2005, Meyn 2005, Okutani 2006, Szigligeti 2006, Kim 2010, Kim 2013, Lin 2013, Zhang 2014]
- Leukocyte janus kinase; Homo sapiens [Kawamura 1994, Lai 1995, Macchi 1995, Schumacher 2000, Verbsky 1996]
- LIM domain kinase 2; Rattus norvegicus, Gallus gallus, Homo sapiens [Nunoue 1995, Ohashi 1994, Okano 1995]
- LIM-kinase; Gallus gallus [Ohashi 1994]
- LIMK; Gallus gallus [Ohashi 1994]
- LIMK-2; Rattus norvegicus [Nunoue 1995]
- lymphocyte-specific protein tyrosine kinase; Homo sapiens, Mus musculus [Kim 2010, Kim 2013]
- Lyn; Homo sapiens, Mus musculus, Rattus norvegicus, Pseudomonas aeruginosa [Roskoski 2004, Piccardoni 2004, Meyn 2005, Merciris 2003, Okutani 2006, Chong 2006, Kannan 2006, Yin 2008, Baldwin 2014, Toubiana 2015, Gelman 2014, Zhang 2014]
- Lyn kinase; Homo sapiens [Huang 2016]
- Lyn protein tyrosine kinase; Mus musculus [Williams 2009]
- Lyn tyrosine kinase; Homo sapiens, Mus musculus, Rattus norvegicus [Ikeda 2008, Tsuda 2008]
- MATK; Homo sapiens [Avraham 1995a]
- megakaryocyte-associated tyrosine-protein kinase; Mus musculus, Homo sapiens [Klages 1994, Chow 1994, Kaneko 1995, Avraham 1995a, Bennett 1994, Hamaguchi 1994]
- MIS type II receptor; Homo sapiens [Masiakos 1999]
- MISRII; Rattus norvegicus [Teixeira 1999]
- Mps1p; Saccharomyces cerevisiae [Zhu 2000]
- mullerian inhibiting substance type II receptor; Rattus norvegicus [Teixeira 1999]
- Neu (oncogenic PTK); eukaryota [Hunter 1995]
- neuronal proto-oncogene tyrosine-protein kinase SRC; Mus musculus [Martinez 1987]
- non-receptor membrane-associated PTK; eukaryota [MacKintosh 1994]
- non-receptor protein tyrosine kinase; Homo sapiens, Mus musculus [Hollosy 2004, de Heer 2008, Ghoreschi 2009, Barua 2009, Vainchenker 2008]
- non-receptor protein-tyrosine kinase; Homo sapiens [Meyer 2004]
- non-receptor PTK; eukaryota, Homo sapiens [Hunter 1995, Merciris 2003]
- non-receptor tyrosine kinase; Oncorhynchus mykiss, Homo sapiens, Mus musculus [Burlando 2003, Doyle 2007, Walz 2008, Huang 2015]
- non-receptor tyrosine kinase ABL; Homo sapiens [Yan 2020]
- non-receptor tyrosine kinase brk; Homo sapiens [Mitchell 1994]
- non-receptor tyrosine-protein kinase TYK2; Mus musculus, Homo sapiens [Boeckmann 2003, Colamonici 1994]
- nonreceptor protein tyrosine kinase Pyk2; Mus musculus [Llewellyn 2017]
- nonreceptor PTK; eukaryota [Adams Joseph 2003]
- nonreceptor tyrosine kinase; Drosophila melanogaster, Mus musculus, Homo sapiens [Wallace 2006, Nagar 2006]
- nonreceptor tyrosine kinase Fes; Homo sapiens [Gnemmi 2007]
- nonreceptor tyrosine kinase Src; Rous sarcoma virus [Plummer 1997]
- nonreceptor tyrosine kinase Srm; Mus musculus [Kohmura 1994]
- nonreceptor tyrosine kinase SYK; Homo sapiens, Mus musculus [Dasari 2020]
- nonreceptor tyrosine kinase Tec; Homo sapiens [Wang 2019]
- NRTK; Homo sapiens [Huang 2015]
- Ntk; Mus musculus [Chow 1994]
- p135tyk2 tyrosine kinase; Homo sapiens [Partanen 1990, Colamonici 1994, Firmbach-Kraft 1990]
- p40mos; Moloney murine sarcoma virus [Seth 1985]
- p55blk kinase; Mus musculus [Metzler 1996]
- p56lck; Mus musculus, Homo sapiens [Abraham 1991a, Abraham 1991b, Hollosy 2004, Mahabeleshwar 2003a, Szigligeti 2006]
- PP125FAK; Rattus norvegicus, Homo sapiens, Gallus gallus [Burgaya 1996, Whitney 1993, Schaller 1992]
- pp56lck; Mus musculus [Carrera 1993]
- proline-rich tyrosin ekinase 2; Homo sapiens [Meyer 2004]
- proline-rich tyrosine kinase 2; Homo sapiens [Angelucci 2007, Sun 2008, Lysechko 2010]
- proline-rich tyrosine kinase-2; Homo sapiens [Piccardoni 2004]
- protein kinase APK1A; Arabidopsis thaliana [Theologis 2000, Hirayama 1992]
- protein kinase APK1B; Arabidopsis thaliana [Lin 1999, Hirayama 1992]
- protein kinase ELM1; Saccharomyces cerevisiae [Purnelle 1993]
- Protein tyrosine kinase; Danio rerio, Oryctolagus cuniculus, Homo sapiens, Citrus limon, Rattus norvegicus, Mus musculus, Sulfurisphaera tokodaii [Boeckmann 2003, Ren 2005, Piccardoni 2004, Lin 2005a, Ortega 2005, Nam 2004, Lucet 2006, Lin 2005b, Ruschel 2004, Gao 2004, Backlund 2005, Clark 2005, Hollosy 2004, Anastasiadou 2003, Grossmann 2004, Law 2003, Browe 2003, Du 2004, Gevrey 2005, Calvert-Evers 2003, Arnaud 2003, Brdicka 2005, Merciris 2003, Lee 2003, Ayrapetov 2003]

References:
[Boeckmann 2003] Boeckmann, B.; Bairoch, A.; Apweiler, R.; Blatter, M.C.; Estreicher, A.; Gasteiger, E.; Martin M.J.; Michoud, K.; O'Donovan, C.; Phan, I.; Pilbout, S.; Schneider, M. The SWISS-PROT protein knowledgebase and its supplement TrEMBL (2003), Nucleic Acids Res., 31, 365-370.
[Theologis 2000] Theologis, A.; Ecker, J.R.; Palm, C.J.; et al. Sequence and analysis of chromosome 1 of the plant Arabidopsis thaliana (2000), Nature, 408, 816-820.
[MacKintosh 1994] MacKintosh, C.; MacKintosh, R.W. Inhibitors of protein kinases and phosphatases (1994), Trends Biochem. Sci., 19, 444-448.
[Dalal 1998] Dalal, I.; Arpaia, E.; Dadi, H.; Kulkarni, S.; Squire, J.; Roifman, C.M. Cloning and characterization of the human homolog of mouse Jak2 (1998), Blood, 91, 844-851.
[Saltzman 1998] Saltzman, A.; Stone, M.; Franks, C.; Searfoss, G.; Munro, R.; Jaye, M.; Ivashchenko, Y. Cloning and characterization of human Jak-2 kinase: high mRNA expression in immune cells and muscle tissue (1998), Biochem. Biophys. Res. Commun., 246, 627-633.
[Plummer 1997] Plummer, M.S.; Holland, D.R.; Shahripour, A.; Lunney, E.A.; Fergus, J.H.; Marks, J.S.; McConnell, P.; Mueller, W.T.; Sawyer, T.K. Design, synthesis, and cocrystal structure of a nonpeptide Src SH2 domain ligand (1997), J. Med. Chem., 40, 3719-3725.
[Martinez 1987] Martinez, R.; Mathey-Prevot, B.; Bernards, A.; Baltimore, D. Neuronal pp60c-src contains a six-amino acid insertion relative to its non-neuronal counterpart (1987), Science, 237, 411-415.
[Abraham 1991a] Abraham, K.M.; Levin, S.D.; Marth, J.D.; Forbush, K.A.; Perlmutter, R.M. Thymic tumorigenesis induced by overexpression of p56lck (1991), Proc. Natl. Acad. Sci. USA, 88, 3977-3981.
[Abraham 1991b] Abraham, N.; Miceli, M.C.; Parnes, J.R.; Veillette, A. Enhancement of T-cell responsiveness by the lymphocyte-specific tyrosine protein kinase p56lck (1991), Nature, 350, 62-66.
[Carrera 1993] Carrera, A.C.; Alexandrov, K.; Roberts, T.M. The conserved lysine of the catalytic domain of protein kinases is actively involved in the phosphotransfer reaction and not required for anchoring ATP (1993), Proc. Natl. Acad. Sci. USA, 90, 442-446.
[Metzler 1996] Metzler, W.J.; Leiting, B.; Pryor, K.; Mueller, L.; Farmer, B.T. The three-dimensional solution structure of the SH2 domain from p55blk kinase (1996), Biochemistry, 35, 6201-6211.
[Partanen 1990] Partanen, J.; Makela, T.P.; Alitalo, R.; Lehvaslaiho, H.; Alitalo, K. Putative tyrosine kinases expressed in K-562 human leukemia cells (1990), Proc. Natl. Acad. Sci. USA, 87, 8913-8917.
[Colamonici 1994] Colamonici, O.; Yan, H.; Domanski, P.; Handa, R.; Smalley, D.; Mullersman, J.; Witte, M.; Krishnan, K.; Krolewski, J. Direct binding to and tyrosine phosphorylation of the alpha subunit of the type I interferon receptor by p135tyk2 tyrosine kinase (1994), Mol. Cell. Biol., 14, 8133-8142.
[Firmbach-Kraft 1990] Firmbach-Kraft, I.; Byers, M.; Shows, T.; Dalla-Favera, R.; Krolewski, J.J. Tyk2, prototype of a novel class of non-receptor tyrosine kinase genes (1990), Oncogene, 5, 1329-1336.
[Klages 1994] Klages, S.; Adam, D.; Class, K.; Fargnoli, J.; Bolen, J.B.; Penhallow, R.C. Ctk: a protein-tyrosine kinase related to Csk that defines an enzyme family (1994), Proc. Natl. Acad. Sci. USA, 91, 2597-2601.
[Chow 1994] Chow, L.M.; Jarvis, C.; Hu, Q.; Nye, S.H.; Gervais, F.G.; Veillette, A.; Matis, L.A. Ntk: a Csk-related protein-tyrosine kinase expressed in brain and T lymphocytes (1994), Proc. Natl. Acad. Sci. USA, 91, 4975-4979.
[Kaneko 1995] Kaneko, Y.; Nonoguchi, K.; Fukuyama, H.; Takano, S.; Higashitsuji, H.; Nishiyama, H.; Takenawa, J.; Nakayama, H.; Fujita, J. Presence of alternative 5' untranslated sequences and identification of cells expressing ctk transcripts in the brain and testis (1995), Oncogene, 10, 945-952.
[Avraham 1995a] Avraham, S.; Jiang, S.; Ota, S.; Fu, Y.; Deng, B.; Dowler, L.L.; White, R.A.; Avraham, H. Structural and functional studies of the intracellular tyrosine kinase MATK gene and its translated product (1995), J. Biol. Chem., 270, 1833-1842.
[Bennett 1994] Bennett, B.D.; Cowley, S.; Jiang, S.; London, R.; Deng, B.; Grabarek, J.; Groopman, J.E.; Goeddel, D.V.; Avraham, H. Identification and characterization of a novel tyrosine kinase from megakaryocytes (1994), J. Biol. Chem., 269, 1068-1074.
[Hamaguchi 1994] Hamaguchi, I.; Iwama, A.; Yamaguchi, N.; Sakano, S.; Matsuda, Y.; Suda, T. Characterization of mouse non-receptor tyrosine kinase gene, HYL (1994), Oncogene, 9, 3371-3374.
[Candotti 1997] Candotti, F.; Oakes, S.A.; Johnston, J.A.; Giliani, S.; Schumacher, R.F.; Mella, P.; Fiorini, M.; Ugazio, A.G.; Badolato, R.; Notarangelo, L.D.; Bozzi, F.; Macchi, P.; Strina, D.; Vezzoni, P.; Blaese, R.M.; O'Shea, J.J.; Villa, A. Structural and functional basis for JAK3-deficient severe combined immunodeficiency (1997), Blood, 90, 3996-4003.
[Kawamura 1994] Kawamura, M.; McVicar, D.W.; Johnston, J.A.; Blake, T.B.; Chen, Y.Q.; Lal, B.K.; Lloyd, A.R.; Kelvin, D.J.; Staples, J.E.; Ortaldo, J.R.; et al. Molecular cloning of L-JAK, a Janus family protein-tyrosine kinase expressed in natural killer cells and activated leukocytes (1994), Proc. Natl. Acad. Sci. USA, 91, 6374-6378.
[Lai 1995] Lai, K.S.; Jin, Y.; Graham, D.K.; Witthuhn, B.A.; Ihle, J.N.; Liu, E.T. A kinase-deficient splice variant of the human JAK3 is expressed in hematopoietic and epithelial cancer cells (1995), J. Biol. Chem., 270, 25028-25036.
[Macchi 1995] Macchi, P.; Villa, A.; Giliani, S.; Sacco, M.G.; Frattini, A.; Porta, F.; Ugazio, A.G.; Johnston, J.A.; Candotti, F.; O'Shea, J.J.; et al. Mutations of Jak-3 gene in patients with autosomal severe combined immune deficiency (SCID) (1995), Nature, 377, 65-68.
[Schumacher 2000] Schumacher, R.F.; Mella, P.; Badolato, R.; Fiorini, M.; Savoldi, G.; Giliani, S.; Villa, A.; Candotti, F.; Tampalini, A.; O'Shea, J.J.; Notarangelo, L.D. Complete genomic organization of the human JAK3 gene and mutation analysis in severe combined immunodeficiency by single-strand conformation polymorphism (2000), Hum. Genet., 106, 73-79.
[Verbsky 1996] Verbsky, J.W.; Bach, E.A.; Fang, Y.F.; Yang, L.; Randolph, D.A.; Fields, L.E. Expression of Janus kinase 3 in human endothelial and other non-lymphoid and non-myeloid cells (1996), J. Biol. Chem., 271, 13976-13980.
[Nunoue 1995] Nunoue, K.; Ohashi, K.; Okano, I.; Mizuno, K. LIMK-1 and LIMK-2, two members of a LIM motif-containing protein kinase family (1995), Oncogene, 11, 701-710.
[Mitchell 1994] Mitchell, P.J.; Barker, K.T.; Martindale, J.E.; Kamalati, T.; Lowe, P.N.; Page, M.J.; Gusterson, B.A.; Crompton, M.R. Cloning and characterisation of cDNAs encoding a novel non-receptor tyrosine kinase, brk, expressed in human breast tumours (1994), Oncogene, 9, 2383-2390.
[Kohmura 1994] Kohmura, N.; Yagi, T.; Tomooka, Y.; Oyanagi, M.; Kominami, R.; Takeda, N.; Chiba, J.; Ikawa, Y.; Aizawa, S. A novel nonreceptor tyrosine kinase, Srm: cloning and targeted disruption (1994), Mol. Cell. Biol., 14, 6915-6925.
[Duhe 1995] Duhe, R.J.; Rui, H.; Greenwood, J.D.; Garvey, K.; Farrar, W.L. Cloning of the gene encoding rat JAK2, a protein tyrosine kinase (1995), Gene, 158, 281-285.
[Burgaya 1996] Burgaya, F.; Girault, J.A. Cloning of focal adhesion kinase, pp125FAK, from rat brain reveals multiple transcripts with different patterns of expression (1996), Brain Res. Mol. Brain Res., 37, 63-73.
[Whitney 1993] Whitney, G.S.; Chan, P.Y.; Blake, J.; Cosand, W.L.; Neubauer, M.G.; Aruffo, A.; Kanner, S.B. Human T and B lymphocytes express a structurally conserved focal adhesion kinase, pp125FAK (1993), DNA Cell Biol., 12, 823-830.
[Schaller 1992] Schaller, M.D.; Borgman, C.A.; Cobb, B.S.; Vines, R.R.; Reynolds.A.B.; Parsons, J.T. Pp125FAK a structurally distinctive protein-tyrosine kinase associated with focal adhesions (1992), Proc. Natl. Acad. Sci. USA, 89, 5192-5196.
[Hunter 1995] Hunter, T. Protein kinases and phosphatases: the yin and yang of protein phosphorylation and signaling (1995), Cell, 80, 225-236.
[Adams Joseph 2003] Adams Joseph, A. Activation loop phosphorylation and catalysis in protein kinases: is there functional evidence for the autoinhibitor model? (2003), Biochemistry, 42, 601-607.
[Lin 1999] Lin, X.; Kaul, S.; Rounsley, S.; Shea, T.P.; Benito, M.I.; Town, C.D.; Fujii, C.Y.; Mason, T.; Bowman, C.L.; Barnstead, M.; Feldblyum, T.V.; Buell, C.R.; Ketchum, K.A.; Lee, J.; Ronning, C.M.; Koo, H.L.; Moffat, K.S.; Cronin, L.A.; Shen, M.; Pai, G.; Van Aken, S.; Umayam, L.; Tallon, L.J.; Gill, J.E.; Venter, J.C.; et al. Sequence and analysis of chromosome 2 of the plant Arabidopsis thaliana (1999), Nature, 402, 761-768.
[Teixeira 1999] Teixeira, J.; Kehas, D.J.; Antun, R.; Donahoe, P.K. Transcriptional regulation of the rat Mullerian inhibiting substance type II receptor in rodent Leydig cells (1999), Proc. Natl. Acad. Sci. USA, 96, 13831-13838.
[Masiakos 1999] Masiakos, P.T.; MacLaughlin, D.T.; Maheswaran, S.; Teixeira, J.; Fuller, A.F., Jr.; Shah, P.C.; Kehas, D.J.; Kenneally, M.K.; Dombkowski, D.M.; Ha, T.U.; Preffer, F.I.; Donahoe, P.K. Human ovarian cancer, cell lines, and primary ascites cells express the human Mullerian inhibiting substance (MIS) type II receptor, bind, and are responsive to MIS (1999), Clin. Cancer Res., 5, 3488-3499.
[Seth 1985] Seth, A.; Vande Woude, G.F. Nucleotide sequence and biochemical activities of the Moloney murine sarcoma virus strain HT-1 mos gene (1985), J. Virol., 56, 144-152.
[Hirayama 1992] Hirayama, T.; Oka, A. Novel protein kinase of Arabidopsis thaliana (APK1) that phosphorylates tyrosine, serine and threonine (1992), Plant Mol. Biol., 20, 653-662.
[Ohashi 1994] Ohashi, K.; Toshima, J.; Tajinda, K.; Nakamura, T.; Mizuno, K. Molecular cloning of a chicken lung cDNA encoding a novel protein kinase with N-terminal two LIM/double zinc finger motifs (1994), J. Biochem., 116, 636-642.
[Okano 1995] Okano, I.; Hiraoka, J.; Otera, H.; Nunoue, K.; Ohashi, K.; Iwashita, S.; Hirai, M.; Mizuno, K. Identification and characterization of a novel family of serine/threonine kinases containing two N-terminal LIM motifs (1995), J. Biol. Chem., 270, 31321-31330.
[Purnelle 1993] Purnelle, B.; Tettelin, H.; Van Dyck, L.; Skala, J.; Goffeau, A. The sequence of a 17.5 kb DNA fragment on the left arm of yeast chromosome XI identifies the protein kinase gene ELM1, the DNA primase gene PRI2, a new gene encoding a putative histone and seven new open reading frames (1993), Yeast, 9, 1379-1384.
[Ren 2005] Ren, Z.; Baumgarten, C.M. Antagonistic regulation of swelling-activated Cl- current in rabbit ventricle by Src and EGFR protein tyrosine kinases (2005), Am. J. Physiol., 288, H2628-2636.
[Roskoski 2004] Roskoski, R.Jr. Src protein-tyrosine kinase structure and regulation (2004), Biochem. Biophys. Res. Commun., 324, 1155-1164.
[Bain 2003] Bain, J.; McLauchlan, H.; Elliott, M.; Cohen, P. The specificities of protein kinase inhibitors: an update (2003), Biochem. J., 371, 199-204.
[Piccardoni 2004] Piccardoni, P.; Manarini, S.; Federico, L.; Bagoly, Z.; Pecce, R.; Martelli, N.; Piccoli, A.; Totani, L.; Cerletti, C.; Evangelista, V. SRC-dependent outside-in signalling is a key step in the process of autoregulation of beta2 integrins in polymorphonuclear cells (2004), Biochem. J., 380, 57-65.
[Lin 2005a] Lin, X.; Ayrapetov, M.K.; Lee, S.; Parang, K.; Sun, G. Probing the communication between the regulatory and catalytic domains of a protein tyrosine kinase, Csk (2005), Biochemistry, 44, 1561-1567.
[Ortega 2005] Ortega, X.; Velasquez, J.C.; Perez, L.M. IP3 production in the hypersensitive response of lemon seedlings against Alternaria alternata involves active protein tyrosine kinases but not a G-protein (2005), Biol. Res., 38, 89-99.
[Nam 2004] Nam, N.H.; Lee, S.; Ye, G.; Sun, G.; Parang, K. ATP-phosphopeptide conjugates as inhibitors of Src tyrosine kinases (2004), Bioorg. Med. Chem., 12, 5753-5766.
[Lucet 2006] Lucet, I.S.; Fantino, E.; Styles, M.; Bamert, R.; Patel, O.; Broughton, S.E.; Walter, M.; Burns, C.J.; Treutlein, H.; Wilks, A.F.; Rossjohn, J. The structural basis of Janus kinase 2 inhibition by a potent and specific pan-Janus kinase inhibitor (2006), Blood, 107, 176-183.
[Lin 2005b] Lin, X.; Ayrapetov, M.K.; Sun, G. Characterization of the interactions between the active site of a protein tyrosine kinase and a divalent metal activator (2005), BMC Biochem., 6, 25.
[Burlando 2003] Burlando, B.; Magnelli, V.; Panfoli, I.; Berti, E.; Viarengo, A. Ligand-independent tyrosine kinase signalling in RTH 149 trout hepatoma cells: comparison among heavy metals and pro-oxidants (2003), Cell. Physiol. Biochem., 13, 147-154.
[Ruschel 2004] Ruschel, A.; Ullrich, A. Protein tyrosine kinase Syk modulates EGFR signalling in human mammary epithelial cells (2004), Cell. Signal., 16, 1249-1261.
[Gao 2004] Gao, Z.; Lau, C.P.; Wong, T.M.; Li, G.R. Protein tyrosine kinase-dependent modulation of voltage-dependent potassium channels by genistein in rat cardiac ventricular myocytes (2004), Cell. Signal., 16, 333-341.
[Backlund 2005] Backlund, M.; Ingelman-Sundberg, M. Regulation of aryl hydrocarbon receptor signal transduction by protein tyrosine kinases (2005), Cell. Signal., 17, 39-48.
[Clark 2005] Clark, D.D.; Peterson, B.R. Fluorescence-based cloning of a protein tyrosine kinase with a yeast tribrid system (2005), ChemBioChem, 6, 1442-1448.
[Hollosy 2004] Hollosy, F.; Keri, G. Plant-derived protein tyrosine kinase inhibitors as anticancer agents (2004), Curr. Med. Chem. Anticancer Agents, 4, 173-197.
[Anastasiadou 2003] Anastasiadou, E.; Schwaller, J. Role of constitutively activated protein tyrosine kinases in malignant myeloproliferative disorders: an update (2003), Curr. Opin. Hematol., 10, 40-48.
[Grossmann 2004] Grossmann, A.H.; Kolibaba, K.S.; Willis, S.G.; Corbin, A.S.; Langdon, W.S.; Deininger, M.W.; Druker, B.J. Catalytic domains of tyrosine kinases determine the phosphorylation sites within c-Cbl (2004), FEBS Lett., 577, 555-562.
[Law 2003] Law, S.; Maiti, D.; Palit, A.; Chaudhuri, S. Role of biomodulators and involvement of protein tyrosine kinase on stem cell migration in normal and leukaemic mice (2003), Immunol. Lett., 86, 287-290.
[Mahabeleshwar 2003a] Mahabeleshwar, G.H.; Kundu, G.C. Tyrosine kinase p56lck regulates cell motility and nuclear factor kappaB-mediated secretion of urokinase type plasminogen activator through tyrosine phosphorylation of IkappaBalpha following hypoxia/reoxygenation (2003), J. Biol. Chem., 278, 52598-52612.
[Meyer 2004] Meyer, A.N.; Gastwirt, R.F.; Schlaepfer, D.D.; Donoghue, D.J. The cytoplasmic tyrosine kinase Pyk2 as a novel effector of fibroblast growth factor receptor 3 activation (2004), J. Biol. Chem., 279, 28450-28457.
[Browe 2003] Browe, D.M.; Baumgarten, C.M. Stretch of beta 1 integrin activates an outwardly rectifying chloride current via FAK and Src in rabbit ventricular myocytes (2003), J. Gen. Physiol., 122, 689-702.
[Du 2004] Du, X.L.; Gao, Z.; Lau, C.P.; Chiu, S.W.; Tse, H.F.; Baumgarten, C.M.; Li, G.R. Differential effects of tyrosine kinase inhibitors on volume-sensitive chloride current in human atrial myocytes: evidence for dual regulation by Src and EGFR kinases (2004), J. Gen. Physiol., 123, 427-439.
[Kim 2003b] Kim, H.Y.; Park, E.J.; Joe, E.H.; Jou, I. Curcumin suppresses Janus kinase-STAT inflammatory signaling through activation of Src homology 2 domain-containing tyrosine phosphatase 2 in brain microglia (2003), J. Immunol., 171, 6072-6079.
[Gevrey 2005] Gevrey, J.C.; Isaac, B.M.; Cox, D. Syk is required for monocyte/macrophage chemotaxis to CX3CL1 (Fractalkine) (2005), J. Immunol., 175, 3737-3745.
[Calvert-Evers 2003] Calvert-Evers, J.L.; Hammond, K.D. Temporal variations in protein tyrosine kinase activity in leukaemic cells: response to all-trans retinoic acid (2003), Mol. Cell. Biochem., 245, 23-30.
[Arnaud 2003] Arnaud, L.; Ballif, B.A.; Cooper, J.A. Regulation of protein tyrosine kinase signaling by substrate degradation during brain development (2003), Mol. Cell. Biol., 23, 9293-9302.
[Brdicka 2005] Brdicka, T.; Kadlecek, T.A.; Roose, J.P.; Pastuszak, A.W.; Weiss, A. Intramolecular regulatory switch in ZAP-70: analogy with receptor tyrosine kinases (2005), Mol. Cell. Biol., 25, 4924-4933.
[Meyn 2005] Meyn, M.A., 3rd; Schreiner, S.J.; Dumitrescu, T.P.; Nau, G.J.; Smithgall, T.E. Src family kinase activity is required for murine embryonic stem cell growth and differentiation (2005), Mol. Pharmacol., 68, 1320-1330.
[Zhu 2000] Zhu, H.; Klemic, J.F.; Chang, S.; Bertone, P.; Casamayor, A.; Klemic, K.G.; Smith, D.; Gerstein, M.; Reed, M.A.; Snyder, M. Analysis of yeast protein kinases using protein chips (2000), Nat. Genet., 26, 283-289.
[Merciris 2003] Merciris, P.; Claussen, W.J.; Joiner, C.H.; Giraud, F. Regulation of K-Cl cotransport by Syk and Src protein tyrosine kinases in deoxygenated sickle cells (2003), Pflugers Arch., 446, 232-238.
[Lee 2003] Lee, S.; Lin, X.; Nam, N.H.; Parang, K.; Sun, G. Determination of the substrate-docking site of protein tyrosine kinase C-terminal Src kinase (2003), Proc. Natl. Acad. Sci. USA, 100, 14707-14712.
[Ayrapetov 2003] Ayrapetov, M.K.; Lee, S.; Sun, G. Expression, purification, and biochemical characterization of Chk, a soluble protein tyrosine kinase (2003), Protein Expr. Purif., 29, 148-155.
[Gnemmi 2007] Gnemmi, I.; Scotti, C.; Cappelletti, D.; Canonico, P.L.; Condorelli, F.; Rosano, C. Expression, purification and preliminary crystallographic studies on the catalytic region of the nonreceptor tyrosine kinase Fes (2007), Acta Crystallogr. Sect. F, 63, 18-20.
[Okutani 2006] Okutani, D.; Lodyga, M.; Han, B.; Liu, M. Src protein tyrosine kinase family and acute inflammatory responses (2006), Am. J. Physiol. Lung Cell Mol. Physiol., 291, L129-L141.
[Wallace 2006] Wallace, T.A.; Sayeski, P.P. Jak2 tyrosine kinase: a mediator of both housekeeping and ligand-dependent gene expression? (2006), Cell Biochem. Biophys., 44, 213-222.
[Angelucci 2007] Angelucci, A.; Bologna, M. Targeting vascular cell migration as a strategy for blocking angiogenesis: the central role of focal adhesion protein tyrosine kinase family (2007), Curr. Pharm. Des., 13, 2129-2145.
[Frenzel 2006] Frenzel, K.; Wallace, T.A.; McDoom, I.; Xiao, H.D.; Capecchi, M.R.; Bernstein, K.E.; Sayeski, P.P. A functional Jak2 tyrosine kinase domain is essential for mouse development (2006), Exp. Cell Res., 312, 2735-2744.
[Chong 2006] Chong, Y.P.; Chan, A.S.; Chan, K.C.; Williamson, N.A.; Lerner, E.C.; Smithgall, T.E.; Bjorge, J.D.; Fujita, D.J.; Purcell, A.W.; Scholz, G.; Mulhern, T.D.; Cheng, H.C. C-terminal Src kinase-homologous kinase (CHK), a unique inhibitor inactivating multiple active conformations of Src family tyrosine kinases (2006), J. Biol. Chem., 281, 32988-32999.
[Rider 2007] Rider, L.; Shatrova, A.; Feener, E.P.; Webb, L.; Diakonova, M. JAK2 tyrosine kinase phosphorylates PAK1 and regulates PAK1 activity and functions (2007), J. Biol. Chem., 282, 30985-30996.
[Doyle 2007] Doyle, S.L.; Jefferies, C.A.; Feighery, C.; Oneill, L.A. Signaling by Toll-like receptors -8 and -9 requires Brutons tyrosine kinase (2007), J. Biol. Chem., 282, 36953-36960.
[Szigligeti 2006] Szigligeti, P.; Neumeier, L.; Duke, E.; Chougnet, C.; Takimoto, K.; Lee, S.M.; Filipovich, A.H.; Conforti, L. Signalling during hypoxia in human T lymphocytes - critical role of the src protein tyrosine kinase p56Lck in the O2 sensitivity of Kv1.3 channels (2006), J. Physiol., 573, 357-370.
[Nagar 2006] Nagar, B.; Hantschel, O.; Seeliger, M.; Davies, J.M.; Weis, W.I.; Superti-Furga, G.; Kuriyan, J. Organization of the SH3-SH2 unit in active and inactive forms of the c-Abl tyrosine kinase (2006), Mol. Cell, 21, 787-798.
[Kannan 2006] Kannan, S.; Audet, A.; Knittel, J.; Mullegama, S.; Gao, G.F.; Wu, M. Src kinase Lyn is crucial for Pseudomonas aeruginosa internalization into lung cells (2006), Eur. J. Immunol., 36, 1739-1752.
[Yin 2008] Yin, H.; Liu, J.; Li, Z.; Berndt, M.C.; Lowell, C.A.; Du, X. Src family tyrosine kinase Lyn mediates VWF/GPIb-IX-induced platelet activation via the cGMP signaling pathway (2008), Blood, 112, 1139-1146.
[Sun 2008] Sun, C.K.; Man, K.; Ng, K.T.; Ho, J.W.; Lim, Z.X.; Cheng, Q.; Lo, C.M.; Poon, R.T.; Fan, S.T. Proline-rich tyrosine kinase 2 (Pyk2) promotes proliferation and invasiveness of hepatocellular carcinoma cells through c-Src/ERK activation (2008), Carcinogenesis, 29, 2096-2105.
[Ikeda 2008] Ikeda, K.; Nakayama, Y.; Togashi, Y.; Obata, Y.; Kuga, T.; Kasahara, K.; Fukumoto, Y.; Yamaguchi, N. Nuclear localization of Lyn tyrosine kinase mediated by inhibition of its kinase activity (2008), Exp. Cell Res., 314, 3392-3404.
[Tsuda 2008] Tsuda, M.; Tozaki-Saitoh, H.; Masuda, T.; Toyomitsu, E.; Tezuka, T.; Yamamoto, T.; Inoue, K. Lyn tyrosine kinase is required for P2X(4) receptor upregulation and neuropathic pain after peripheral nerve injury (2008), Glia, 56, 50-58.
[Williams 2009] Williams, N.K.; Lucet, I.S.; Klinken, S.P.; Ingley, E.; Rossjohn, J. Crystal structures of the Lyn protein tyrosine kinase domain in its apo- and inhibitor-bound state (2009), J. Biol. Chem., 284, 284-291.
[Busque 2009] Busque, S.; Leventhal, J.; Brennan, D.C.; Steinberg, S.; Klintmalm, G.; Shah, T.; Mulgaonkar, S.; Bromberg, J.S.; Vincenti, F.; Hariharan, S.; Slakey, D.; Peddi, V.R.; Fisher, R.A.; Lawendy, N.; Wang, C.; Chan, G. Calcineurin-inhibitor-free immunosuppression based on the JAK inhibitor CP-690,550: a pilot study in de novo kidney allograft recipients (2009), Am. J. Transplant., 9, 1936-1945.
[Furuhata 2009] Furuhata, A.; Kimura, A.; Shide, K.; Shimoda, K.; Murakami, M.; Ito, H.; Gao, S.; Yoshida, K.; Tagawa, Y.; Hagiwara, K.; Takagi, A.; Kojima, T.; Suzuki, M.; Abe, A.; Naoe, T.; Murate, T. p27 deregulation by Skp2 overexpression induced by the JAK2V617 mutation (2009), Biochem. Biophys. Res. Commun., 383, 411-416.
[Coaxum 2009] Coaxum, S.D.; Garnovskaya, M.N.; Gooz, M.; Baldys, A.; Raymond, J.R. Epidermal growth factor activates Na(+/)H(+) exchanger in podocytes through a mechanism that involves Janus kinase and calmodulin (2009), Biochim. Biophys. Acta, 1793, 1174-1181.
[Jedidi 2009] Jedidi, A.; Marty, C.; Oligo, C.; Jeanson-Leh, L.; Ribeil, J.A.; Casadevall, N.; Galy, A.; Vainchenker, W.; Villeval, J.L. Selective reduction of JAK2V617F-dependent cell growth by siRNA/shRNA and its reversal by cytokines (2009), Blood, 114, 1842-1851.
[Wang 2009] Wang, Y.; Fiskus, W.; Chong, D.G.; Buckley, K.M.; Natarajan, K.; Rao, R.; Joshi, A.; Balusu, R.; Koul, S.; Chen, J.; Savoie, A.; Ustun, C.; Jillella, A.P.; Atadja, P.; Levine, R.L.; Bhalla, K.N. Cotreatment with panobinostat and JAK2 inhibitor TG101209 attenuates JAK2V617F levels and signaling and exerts synergistic cytotoxic effects against human myeloproliferative neoplastic cells (2009), Blood, 114, 5024-5033.
[Yoo 2009] Yoo, J.H.; Park, T.S.; Maeng, H.Y.; Sun, Y.K.; Kim, Y.A.; Kie, J.H.; Cho, E.H.; Song, J.; Lee, K.A.; Suh, B.; Choi, J.R. JAK2 V617F/C618R mutation in a patient with polycythemia vera: a case study and review of the literature (2009), Cancer Genet. Cytogenet., 189, 43-47.
[Apostolidou 2009] Apostolidou, E.; Kantarjian, H.M.; Verstovsek, S. JAK2 inhibitors: A reality? A hope? (2009), Clin. Lymphoma Myeloma, 9, S340-S345.
[de Heer 2008] de Heer, P.; Koudijs, M.M.; van de Velde, C.J.; Aalbers, R.I.; Tollenaar, R.A.; Putter, H.; Morreau, J.; van de Water, B.; Kuppen, P.J. Combined expression of the non-receptor protein tyrosine kinases FAK and Src in primary colorectal cancer is associated with tumor recurrence and metastasis formation (2008), Eur. J. Surg. Oncol., 34, 1253-1261.
[Pesu 2008] Pesu, M.; Laurence, A.; Kishore, N.; Zwillich, S.H.; Chan, G.; O‘Shea, J.J. Therapeutic targeting of Janus kinases (2008), Immunol. Rev., 223, 132-142.
[Ghoreschi 2009] Ghoreschi, K.; Laurence, A.; OShea, J.J. Janus kinases in immune cell signaling (2009), Immunol. Rev., 228, 273-287.
[Lee 2009b] Lee, W.H.; Liu, F.H.; Lin, J.Y.; Huang, S.Y.; Lin, H.; Liao, W.J.; Huang, H.M. JAK pathway induction of c-Myc critical to IL-5 stimulation of cell proliferation and inhibition of apoptosis (2009), J. Cell. Biochem., 106, 929-936.
[Walz 2008] Walz, C.; Cross, N.C.; Van Etten, R.A.; Reiter, A. Comparison of mutated ABL1 and JAK2 as oncogenes and drug targets in myeloproliferative disorders (2008), Leukemia, 22, 1320-1334.
[Lipka 2008] Lipka, D.B.; Hoffmann, L.S.; Heidel, F.; Markova, B.; Blum, M.C.; Breitenbuecher, F.; Kasper, S.; Kindler, T.; Levine, R.L.; Huber, C.; Fischer, T. LS104, a non-ATP-competitive small-molecule inhibitor of JAK2, is potently inducing apoptosis in JAK2V617F-positive cells (2008), Mol. Cancer Ther., 7, 1176-1184.
[Burger 2009] Burger, R.; Le Gouill, S.; Tai, Y.T.; Shringarpure, R.; Tassone, P.; Neri, P.; Podar, K.; Catley, L.; Hideshima, T.; Chauhan, D.; Caulder, E.; Neilan, C.L.; Vaddi, K.; Li, J.; Gramatzki, M.; Fridman, J.S.; Anderson, K.C. Janus kinase inhibitor INCB20 has antiproliferative and apoptotic effects on human myeloma cells in vitro and in vivo (2009), Mol. Cancer Ther., 8, 26-35.
[Li 2010a] Li, J.; Favata, M.; Kelley, J.A.; Caulder, E.; Thomas, B.; Wen, X.; Sparks, R.B.; Arvanitis, A.; Rogers, J.D.; Combs, A.P.; Vaddi, K.; Solomon, K.A.; Scherle, P.A.; Newton, R.; Fridman, J.S. INCB16562, a JAK1/2 selective inhibitor, is efficacious against multiple myeloma cells and reverses the protective effects of cytokine and stromal cell support (2010), Neoplasia, 12, 28-38.
[Monroe 2009] Monroe, R.K.; Halvorsen, S.W. Environmental toxicants inhibit neuronal Jak tyrosine kinase by mitochondrial disruption (2009), Neurotoxicology, 30, 589-598.
[Yamaoka 2009] Yamaoka, K.; Tanaka, Y. Jak inhibitor: possibility and mechanism as a new disease modifying anti-rheumatic drug (2009), Nihon Rinsho Meneki Gakkai Kaishi, 32, 85-91.
[Liang 2009] Liang, Y.; Jin, Y.; Li, Y. Expression of JAKs/STATs pathway molecules in rat model of rapid focal segmental glomerulosclerosis (2009), Pediatr. Nephrol., 24, 1661-1671.
[Barua 2009] Barua, D.; Faeder, J.R.; Haugh, J.M. A bipolar clamp mechanism for activation of Jak-family protein tyrosine kinases (2009), PLoS Comput. Biol., 5, e1000364.
[Issigonis 2009] Issigonis, M.; Tulina, N.; de Cuevas, M.; Brawley, C.; Sandler, L.; Matunis, E. JAK-STAT signal inhibition regulates competition in the Drosophila testis stem cell niche (2009), Science, 326, 153-156.
[Wilks 2008] Wilks, A.F. The JAK kinases: not just another kinase drug discovery target (2008), Semin. Cell Dev. Biol., 19, 319-328.
[Vainchenker 2008] Vainchenker, W.; Dusa, A.; Constantinescu, S.N. JAKs in pathology: role of Janus kinases in hematopoietic malignancies and immunodeficiencies (2008), Semin. Cell Dev. Biol., 19, 385-393.
[Constantinescu 2008] Constantinescu, S.N.; Girardot, M.; Pecquet, C. Mining for JAK-STAT mutations in cancer (2008), Trends Biochem. Sci., 33, 122-131.
[Kim 2010] Kim, R.K.; Yoon, C.H.; Hyun, K.H.; Lee, H.; An, S.; Park, M.J.; Kim, M.J.; Lee, S.J. Role of lymphocyte-specific protein tyrosine kinase (LCK) in the expansion of glioma-initiating cells by fractionated radiation (2010), Biochem. Biophys. Res. Commun., 402, 631-636.
[Kim 2013] Kim, E.J.; Monje, F.J.; Li, L.; Hoeger, H.; Pollak, D.D.; Lubec, G. Alzheimer's disease risk factor lymphocyte-specific protein tyrosine kinase regulates long-term synaptic strengthening, spatial learning and memory (2013), Cell. Mol. Life Sci., 70, 743-759.
[Lysechko 2010] Lysechko, T.L.; Cheung, S.M.; Ostergaard, H.L. Regulation of the tyrosine kinase Pyk2 by calcium is through production of reactive oxygen species in cytotoxic T lymphocytes (2010), J. Biol. Chem., 285, 31174-31184.
[Marit 2012] Marit, M.R.; Chohan, M.; Matthew, N.; Huang, K.; Kuntz, D.A.; Rose, D.R.; Barber, D.L. Random mutagenesis reveals residues of JAK2 critical in evading inhibition by a tyrosine kinase inhibitor (2012), PLoS ONE, 7, e43437.
[Baldwin 2014] Baldwin, G.S.; Lio, D.S.; Ferrand, A.; Catimel, B.; Shehan, B.P.; Norton, R.S.; Cheng, H.C. Activation of Src family tyrosine kinases by ferric ions (2014), Biochim. Biophys. Acta, 1844, 487-496.
[Toubiana 2015] Toubiana, J.; Rossi, A.L.; Belaidouni, N.; Grimaldi, D.; Pene, F.; Chafey, P.; Comba, B.; Camoin, L.; Bismuth, G.; Claessens, Y.E.; Mira, J.P.; Chiche, J.D. Src-family-tyrosine kinase Lyn is critical for TLR2-mediated NF-kappaB activation through the PI 3-kinase signaling pathway (2015), Innate Immun., 21, 685-697.
[Gelman 2014] Gelman, I.H. Androgen receptor activation in castration-recurrent prostate cancer: the role of Src-family and Ack1 tyrosine kinases (2014), Int. J. Biol. Sci., 10, 620-626.
[Lin 2013] Lin, Y.L.; Roux, B. Computational analysis of the binding specificity of Gleevec to Abl, c-Kit, Lck, and c-Src tyrosine kinases (2013), J. Am. Chem. Soc., 135, 14741-14753.
[Montresor 2013] Montresor, A.; Bolomini-Vittori, M.; Toffali, L.; Rossi, B.; Constantin, G.; Laudanna, C. JAK tyrosine kinases promote hierarchical activation of Rho and Rap modules of integrin activation (2013), J. Cell Biol., 203, 1003-1019.
[Huang 2015] Huang, Y.; Yoon, M.; Otieno, S.; Lelli, M.; Kriwacki, R. The activity and stability of the intrinsically disordered Cip/Kip protein family are regulated by non-receptor tyrosine kinases (2015), J. Mol. Biol., 427, 371-386.
[Zhang 2014] Zhang, X.; Simerly, C.; Hartnett, C.; Schatten, G.; Smithgall, T.E. Src-family tyrosine kinase activities are essential for differentiation of human embryonic stem cells (2014), Stem Cell Res., 13, 379-389.
[Li 2020] Li, Y.; Wang, P.; Chen, C.; Ye, T.; Han, Y.; Hou, Y.; Liu, Y.; Gong, P.; Qin, M.; Zhao, Y. Discovery and rational design of 2-aminopyrimidine-based derivatives targeting Janus kinase 2 (JAK2) and FMS-like tyrosine kinase 3 (FLT3) (2020), Bioorg. Chem., 104, 104361 .
[Dasari 2020] Dasari, T.; Geiger, R.; Karki, R.; Banoth, B.; Sharma, B.; Gurung, P.; Burton, A.; Kanneganti, T. The nonreceptor tyrosine kinase SYK drives caspase-8/NLRP3 inflammasome-mediated autoinflammatory osteomyelitis (2020), J. Biol. Chem., 295, 3394-3400 .
[Yan 2020] Yan, Z.; Shanmugasundaram, K.; Ma, D.; Luo, J.; Luo, S.; Rao, H. The N-terminal domain of the non-receptor tyrosine kinase ABL confers protein instability and suppresses tumorigenesis (2020), J. Biol. Chem., 295, 9069-9075 .
[Llewellyn 2017] Llewellyn, R.; Thomas, K.; Gutknecht, M.; Bouton, A. The nonreceptor protein tyrosine kinase Pyk2 promotes the turnover of monocytes at steady state (2017), J. Leukoc. Biol., 102, 1069-1080 .
[Yogo 2016] Yogo, T.; Nagamiya, H.; Seto, M.; Sasaki, S.; Shih-Chung, H.; Ohba, Y.; Tokunaga, N.; Lee, G.N.; Rhim, C.Y.; Yoon, C.H.; Cho, S.Y.; Skene, R.; Yamamoto, S.; Satou, Y.; Kuno, M.; Miyazaki, T.; Nakagawa, H.; Okabe, A.; Marui, S.; Aso, K.; Yoshida, M. Structure-based design and synthesis of 3-amino-1,5-dihydro-4H-pyrazolopyridin-4-one derivatives as tyrosine kinase 2 inhibitors (2016), J. Med. Chem., 59, 733-749 .
[Huang 2016] Huang, R.; Fang, P.; Hao, Z.; Kay, B.K. Directed evolution of a highly specific FN3 monobody to the SH3 domain of human Lyn tyrosine kinase (2016), PLoS ONE, 11, e0145872 .
[Wang 2019] Wang, Y.; Hu, Y.; Wang, F.; Liu, S.; Wang, Y.; Chen, X. Role and mechanism of nonreceptor tyrosine kinase Tec in endotoxin/lipopolysaccharide-induced interleukin-8 production in human alveolar epithelial cells A549 (2019), Zhonghua Shao Shang Za Zhi, 35, 580-586 .